One subsystem of iECS88_1305, a genome-scale metabolic model of Escherichia coli S88: 3 reactions and 5 genes.

- D Galactosamine [periplasm] + Phosphoenolpyruvate [cytosol] => D Galactosamine 6 phosphate [cytosol] + Pyruvate [cytosol]. D Galactosamine transport via PEPPyr  periplasm, encoded by ECS88_3522 and agaB and agaC and agaD.
- D Galactosamine 6 phosphate + H2O => Ammonium + D-Tagatose 6-phosphate in the cytosol. N Acetyl D Galactosamine 6 phosphate isomerase (EC 5.3.1.-), encoded by agaI.
- N Acetyl D galactosamine 6 phosphate + H2O => D Galactosamine 6 phosphate + Ammonium in the cytosol. D Galactosamine 6 phosphate isomerase, encoded by agaI.

Genes: agaI, ECS88_3522, agaB, agaC, agaD

Subsystem: Alternate Carbon source